Starch and sucrose metabolism (KEGG pathway; reactions matched in BKMS-react) (part 2 of 2)

31. sucrose + (2,6-beta-D-fructosyl)n = glucose + (2,6-beta-D-fructosyl)n+1
   enzyme: levansucrase (EC 2.4.1.10) [Bacillus subtilis subsp. subtilis str. 168 sacB]
   note: natural substrates
   ids: KEGG R05140,R06079; MetaCyc LEVANSUCRASE-RXN; BRENDA BS321868,BS371181
32. sucrose + (2,1-beta-D-fructosyl)n = alpha-D-glucose + (2,1-beta-D-fructosyl)n+1
   enzyme: inulosucrase (EC 2.4.1.9)
   note: natural substrates
   ids: KEGG R04194,R06059; MetaCyc RXN-15518; BRENDA BS375307,BS375308
33. alpha,alpha-Trehalose + Protein N(pi)-phospho-L-histidine <=> alpha,alpha'-Trehalose 6-phosphate + Protein histidine
   enzyme: protein-Npi-phosphohistidine-trehalose phosphotransferase (EC 2.7.1.201) [Escherichia coli K-12 treB; Bacillus subtilis subsp. subtilis str. 168 treP]
   note: TreB   Ref.: 1. J Bacteriol 1994 ;176(18) :5654-5664   Ref.: 2. J Bacteriol 1996 ;178(21) :6250-6257; natural substrates
   ids: KEGG R02780,R06229; SABIO-RK 14590
34. Protein N(pi)-phospho-L-histidine + Maltose <=> Protein histidine + Maltose 6'-phosphate
   enzyme: protein-Npi-phosphohistidine-maltose phosphotransferase (EC 2.7.1.208) [Escherichia coli K-12 malX; Bacillus subtilis subsp. subtilis str. 168 malP]
   note: natural substrates
   ids: KEGG R04111,R06236; SABIO-RK 8980
35. Sucrose + Protein N(pi)-phospho-L-histidine <=> Sucrose 6-phosphate + Protein histidine
   enzyme: protein-Npi-phosphohistidine-sucrose phosphotransferase (EC 2.7.1.211) [Bacillus subtilis subsp. subtilis str. 168 sacP]
   note: natural substrates
   ids: KEGG R00811
36. Starch <=> Dextrin + Maltose
   enzyme: alpha-amylase (EC 3.2.1.1) [Homo sapiens AMY1A, AMY1B, AMY1C, AMY2B, AMY2A; Mus musculus Amy2a5, Amy1; Escherichia coli K-12 malS, amyA; Arabidopsis thaliana AMY1, AMY2, AMY3; Bacillus subtilis subsp. subtilis str. 168 amyE]; glucan 1,4-alpha-maltohydrolase (EC 3.2.1.133); beta-amylase (EC 3.2.1.2) [Arabidopsis thaliana BAM1, BAM2, BAM3, BAM5, BAM6, BAM7, BAM8]
   note: ec 3.2.1.1 and 3.2.1.133 form alpha-maltose [CPD:C00897]   ec 3.2.1.2 forms beta-maltose [CPD:C01971]; natural substrates
   ids: KEGG R02112
37. UDP-glucose + alpha-D-Glucose 6-phosphate <=> UDP + alpha,alpha'-Trehalose 6-phosphate
   enzyme: alpha,alpha-trehalose-phosphate synthase (UDP-forming) (EC 2.4.1.15) [Saccharomyces cerevisiae S288C TPS1; Escherichia coli K-12 otsA; Arabidopsis thaliana TPS10, TPS11, TPS1, TPS2, TPS3, TPS4, TPS5, TPS6, TPS7, TPS8, TPS9]
   note: natural substrates
   ids: KEGG R02737
38. alpha,alpha-trehalose + H2O = beta-D-glucose + alpha-D-glucose
   enzyme: oligo-1,6-glucosidase (EC 3.2.1.10) [Homo sapiens SI; Mus musculus Sis; Saccharomyces cerevisiae S288C IMA2, IMA5, IMA3, IMA1, IMA4; Bacillus subtilis subsp. subtilis str. 168 malL, ycdG, yugT]; alpha-glucosidase (EC 3.2.1.20) [Homo sapiens GANC, GAA, MGAM; Mus musculus Ganc, Gaa; Saccharomyces cerevisiae S288C MAL12, MAL32; Escherichia coli K-12 malZ]; alpha,alpha-trehalase (EC 3.2.1.28) [Homo sapiens TREH; Mus musculus Treh; Saccharomyces cerevisiae S288C ATH1, NTH1, NTH2; Escherichia coli K-12 treA, treF; Arabidopsis thaliana TRE1]; glucan 1,4-alpha-glucosidase (EC 3.2.1.3) [Homo sapiens MGAM2; Saccharomyces cerevisiae S288C SGA1]
   note: natural substrates
   ids: KEGG R00010,R06103; MetaCyc TREHALA-RXN; SABIO-RK 11797,6476; BRENDA BR15991,BS259712,BS370855,BS370856
39. alpha,alpha-trehalose + phosphate = D-glucose + beta-D-glucose 1-phosphate
   enzyme: alpha,alpha-trehalose phosphorylase (EC 2.4.1.64)
   note: natural substrates
   ids: KEGG R02727,R06053; MetaCyc ALPHAALPHA-TREHALOSE-PHOSPHORYLASE-RXN; BRENDA BR44241,BS399948
40. ADP-alpha-D-glucose + D-glucose = ADP + alpha,alpha-1,1-trehalose
   enzyme: alpha,alpha-trehalose synthase (EC 2.4.1.245)
   note: natural substrates
   ids: KEGG R08946; BRENDA BS379170
41. D-glucose 6-phosphate + H2O = D-glucose + phosphate
   enzyme:  (EC 3.1.3); alkaline phosphatase (EC 3.1.3.1) [Homo sapiens ALPP, ALPI, ALPG, ALPL; Mus musculus Iap, Alpg, Alpl; Saccharomyces cerevisiae S288C PHO8; Escherichia coli K-12 phoA; Bacillus subtilis subsp. subtilis str. 168 phoB, phoA, phoD]; glucose-1-phosphatase (EC 3.1.3.10) [Escherichia coli K-12 agp, yihX]; 5-amino-6-(5-phospho-D-ribitylamino)uracil phosphatase (EC 3.1.3.104) [Escherichia coli K-12 ybjI, yigB; Arabidopsis thaliana FHY1, GPP1, PYRP2; Bacillus subtilis subsp. subtilis str. 168 ycsE, yitU, ywtE]; acid phosphatase (EC 3.1.3.2) [Homo sapiens ACP7, ACP5, ACP1, ACP2, ACP3; Mus musculus Acp7, Acp5, Acp1, Acp2, Acp3; Saccharomyces cerevisiae S288C PHO3, PHO5, PHO11, PHO12, DIA3, LTP1; Escherichia coli K-12 aphA; Arabidopsis thaliana PAP10, PAP11, PAP12, PAP13, PAP15, PAP17, PAP18, PAP19, PAP20, PAP21, PAP22, PAP23]; phosphoglycerate phosphatase (EC 3.1.3.20); sugar-phosphatase (EC 3.1.3.23) [Escherichia coli K-12 hxpA, hxpB, ybiV, yidA, yigL; Bacillus subtilis subsp. subtilis str. 168 araL]; inositol-phosphate phosphatase (EC 3.1.3.25) [Homo sapiens IMPA1, IMPA2; Mus musculus Impa1, Impa2; Saccharomyces cerevisiae S288C INM1, INM2; Escherichia coli K-12 suhB; Arabidopsis thaliana HISN7, IMPL1, VTC4; Bacillus subtilis subsp. subtilis str. 168 suhB]; 4-phytase (EC 3.1.3.26); N-acylneuraminate-9-phosphatase (EC 3.1.3.29) [Homo sapiens NANP; Mus musculus Nanp]; 3-phosphoglycerate phosphatase (EC 3.1.3.38); phosphatidate phosphatase (EC 3.1.3.4) [Homo sapiens LPIN1, LPIN2, LPIN3, PLPP1, PLPP2, PLPP3, PLPP4, PLPP5; Mus musculus Lpin1, Lpin2, Lpin3, Plpp1, Plpp2, Plpp3, Plpp4, Plpp5; Saccharomyces cerevisiae S288C APP1, DPP1, LPP1, PAH1; Escherichia coli K-12 pgpB; Arabidopsis thaliana PAH1, PAH2]; sugar-terminal-phosphatase (EC 3.1.3.58); 2-deoxyglucose-6-phosphatase (EC 3.1.3.68) [Saccharomyces cerevisiae S288C DOG1, DOG2; Escherichia coli K-12 hxpB; Arabidopsis thaliana SGPP]; 3-phytase (EC 3.1.3.8) [Bacillus subtilis subsp. subtilis str. 168 phy]; glucose-6-phosphatase (EC 3.1.3.9) [Homo sapiens G6PC1, G6PC2, G6PC3; Mus musculus G6pc1, G6pc2, G6pc3]; prenyl-diphosphatase (EC 3.1.7.1); inorganic diphosphatase (EC 3.6.1.1) [Homo sapiens PPA2, PPA1, LHPP; Mus musculus Ppa2, Ppa1, Lhpp; Saccharomyces cerevisiae S288C PPA2, IPP1; Escherichia coli K-12 ppa; Arabidopsis thaliana PPA1, PPA2, PPA3, PPA4, PPA5, PPA6, PS2, At1g17710, TTM1, TTM2; Bacillus subtilis subsp. subtilis str. 168 ppaC, ppaX]
   note: natural substrates
   ids: KEGG R00303; MetaCyc RXN0-7362,RXN66-526; SABIO-RK 7713,796; BRENDA BR15946
42. sucrose 6F-phosphate + H2O = sucrose + phosphate
   enzyme: sucrose-phosphate phosphatase (EC 3.1.3.24) [Arabidopsis thaliana SPP1, SPP2, SPP3A, SPP3B]
   note: natural substrates
   ids: KEGG R00805,R06211; MetaCyc SUCROSE-PHOSPHATASE-RXN; SABIO-RK 1150; BRENDA BR12744
43. UDP-glucose + ROH <=> UDP + beta-D-Glucoside
   enzyme: phenol beta-glucosyltransferase (EC 2.4.1.35)
   note: general reaction; natural substrates
   ids: KEGG R03526
44. alpha-D-glucose 1-phosphate = D-glucose 6-phosphate
   enzyme: phosphoglucosamine mutase (EC 5.4.2.10) [Escherichia coli K-12 glmM; Bacillus subtilis subsp. subtilis str. 168 glmM]; phosphoglucomutase (alpha-D-glucose-1,6-bisphosphate-dependent) (EC 5.4.2.2) [Homo sapiens PGM1, PGM2; Mus musculus Pgm1, Pgm2; Saccharomyces cerevisiae S288C PGM1, PGM2; Escherichia coli K-12 pgm; Arabidopsis thaliana At1g23190, At1g70730, PGMP; Bacillus subtilis subsp. subtilis str. 168 pgcA]; phosphoacetylglucosamine mutase (EC 5.4.2.3) [Homo sapiens PGM3; Mus musculus Pgm3; Saccharomyces cerevisiae S288C PCM1; Arabidopsis thaliana DRT101]; phosphoglucomutase (glucose-cofactor) (EC 5.4.2.5); phosphomannomutase (EC 5.4.2.8) [Homo sapiens PMM1, PMM2; Mus musculus Pmm1, Pmm2; Saccharomyces cerevisiae S288C SEC53; Escherichia coli K-12 manB; Arabidopsis thaliana PMM]
   note: natural substrates
   ids: KEGG R08639; MetaCyc PHOSPHOGLUCMUT-RXN,RXN-16999; SABIO-RK 12817,7674; BRENDA BR18,BS1162
45. ATP + alpha-D-glucose 1-phosphate = ADP + alpha-D-glucose 1,6-bisphosphate
   enzyme: phosphoglucokinase (EC 2.7.1.10)
   note: natural substrates
   ids: KEGG R00949; MetaCyc PHOSPHOGLUCOKINASE-RXN; BRENDA BR47440,BS354097
46. ATP + alpha-D-glucose 1-phosphate = diphosphate + ADP-alpha-D-glucose
   enzyme: glucose-1-phosphate thymidylyltransferase (EC 2.7.7.24) [Escherichia coli K-12 rfbA, rffH; Bacillus subtilis subsp. subtilis str. 168 rmlA]; glucose-1-phosphate adenylyltransferase (EC 2.7.7.27) [Escherichia coli K-12 glgC; Arabidopsis thaliana ADG2, APL2, APL3, At2g21590, APS1; Bacillus subtilis subsp. subtilis str. 168 glgC]; UTP-glucose-1-phosphate uridylyltransferase (EC 2.7.7.9) [Homo sapiens UGP2; Mus musculus Ugp2; Saccharomyces cerevisiae S288C UGP1, YHL012W; Escherichia coli K-12 galF, galU; Arabidopsis thaliana GLCNAC1PUT2, UGP1, UGP2, UGP3; Bacillus subtilis subsp. subtilis str. 168 gtaB, yngB, ytdA]
   note: natural substrates
   ids: KEGG R00948; MetaCyc GLUC1PADENYLTRANS-RXN; SABIO-RK 1262,9396; BRENDA BR47873
47. GTP + alpha-D-glucose 1-phosphate = diphosphate + GDP-glucose
   enzyme: mannose-1-phosphate guanylyltransferase (EC 2.7.7.13) [Homo sapiens GMPPB; Mus musculus Gmppb; Saccharomyces cerevisiae S288C PSA1; Escherichia coli K-12 manC; Arabidopsis thaliana CYT1, At3g55590, At4g30570]; glucose-1-phosphate thymidylyltransferase (EC 2.7.7.24) [Escherichia coli K-12 rfbA, rffH; Bacillus subtilis subsp. subtilis str. 168 rmlA]; nucleoside-triphosphate-aldose-1-phosphate nucleotidyltransferase (EC 2.7.7.28); fucose-1-phosphate guanylyltransferase (EC 2.7.7.30) [Homo sapiens FPGT; Mus musculus Fpgt; Arabidopsis thaliana FKGP]; glucose-1-phosphate guanylyltransferase (EC 2.7.7.34); D-glycero-alpha-D-manno-heptose 1-phosphate guanylyltransferase (EC 2.7.7.71); UTP-glucose-1-phosphate uridylyltransferase (EC 2.7.7.9) [Homo sapiens UGP2; Mus musculus Ugp2; Saccharomyces cerevisiae S288C UGP1, YHL012W; Escherichia coli K-12 galF, galU; Arabidopsis thaliana GLCNAC1PUT2, UGP1, UGP2, UGP3; Bacillus subtilis subsp. subtilis str. 168 gtaB, yngB, ytdA]
   note: natural substrates
   ids: KEGG R00954; MetaCyc 2.7.7.34-RXN; SABIO-RK 1267; BRENDA BR47880,BS358355
48. ATP + D-fructose = ADP + D-fructose 6-phosphate
   enzyme: ribokinase (EC 2.7.1.15) [Homo sapiens RBKS; Mus musculus Rbks; Saccharomyces cerevisiae S288C RBK1; Escherichia coli K-12 rbsK; Arabidopsis thaliana RBSK; Bacillus subtilis subsp. subtilis str. 168 ccrZ, rbsK]; glucokinase (EC 2.7.1.2) [Saccharomyces cerevisiae S288C EMI2, GLK1; Escherichia coli K-12 glk; Bacillus subtilis subsp. subtilis str. 168 glcK]; fructokinase (EC 2.7.1.4) [Escherichia coli K-12 mak; Arabidopsis thaliana At2g31390, At1g06030, At1g06020, At3g59480, At4g10260, At1g66430, At5g51830, At1g50390; Bacillus subtilis subsp. subtilis str. 168 gmuE]; hexokinase (EC 2.7.1.1) [Homo sapiens HKDC1, HK1, HK2, HK3, GCK; Mus musculus Hkdc1, Hk1, Hk2, Hk3, Gck; Saccharomyces cerevisiae S288C HXK1, HXK2; Arabidopsis thaliana HXK1, HXK2, HXK3, At3g20040, At1g47840, At4g37840]
   note: natural substrates
   ids: KEGG R00760,R00867,R03920; MetaCyc FRUCTOKINASE-RXN; SABIO-RK 1116,8091; BRENDA BR47777
49. sucrose + phosphate = D-fructose + alpha-D-glucose 1-phosphate
   enzyme: sucrose 6F-phosphate phosphorylase (EC 2.4.1.329); sucrose phosphorylase (EC 2.4.1.7)
   note: natural substrates
   ids: KEGG R00803,R06034; MetaCyc SUCROSE-PHOSPHORYLASE-RXN; SABIO-RK 1148; BRENDA BR47498,BS375309,BS407397
50. sucrose + H2O = D-fructose + alpha-D-glucose
   enzyme: oligo-1,6-glucosidase (EC 3.2.1.10) [Homo sapiens SI; Mus musculus Sis; Saccharomyces cerevisiae S288C IMA2, IMA5, IMA3, IMA1, IMA4; Bacillus subtilis subsp. subtilis str. 168 malL, ycdG, yugT]; fructan beta-(2,1)-fructosidase (EC 3.2.1.153); fructan beta-(2,6)-fructosidase (EC 3.2.1.154); alpha-glucosidase (EC 3.2.1.20) [Homo sapiens GANC, GAA, MGAM; Mus musculus Ganc, Gaa; Saccharomyces cerevisiae S288C MAL12, MAL32; Escherichia coli K-12 malZ]; beta-glucosidase (EC 3.2.1.21) [Homo sapiens GBA3; Escherichia coli K-12 bglX; Arabidopsis thaliana BGLU1, BGLU2, BGLU3, BGLU4, BGLU5, BGLU6, BGLU7, BGLU8, BGLU9, BGLU10, BGLU11, BGLU12]; alpha-galactosidase (EC 3.2.1.22) [Homo sapiens GLA, MYORG; Mus musculus Gla, Myorg; Escherichia coli K-12 melA; Arabidopsis thaliana AGAL1, AGAL2, AGAL3; Bacillus subtilis subsp. subtilis str. 168 melA]; beta-fructofuranosidase (EC 3.2.1.26) [Saccharomyces cerevisiae S288C SUC2; Arabidopsis thaliana CINV1, CINV2, CWINV1, CWINV2, CWINV4, CWINV5, BFRUCT3, BFRUCT4, INVA, INVB, INVC, INVD; Bacillus subtilis subsp. subtilis str. 168 sacA]; alpha,alpha-trehalase (EC 3.2.1.28) [Homo sapiens TREH; Mus musculus Treh; Saccharomyces cerevisiae S288C ATH1, NTH1, NTH2; Escherichia coli K-12 treA, treF; Arabidopsis thaliana TRE1]; glucan 1,4-alpha-glucosidase (EC 3.2.1.3) [Homo sapiens MGAM2; Saccharomyces cerevisiae S288C SGA1]; sucrose alpha-glucosidase (EC 3.2.1.48) [Homo sapiens SI; Mus musculus Sis]; 2,6-beta-fructan 6-levanbiohydrolase (EC 3.2.1.64) [Bacillus subtilis subsp. subtilis str. 168 levB]; levanase (EC 3.2.1.65); inulinase (EC 3.2.1.7); glucan 1,6-alpha-glucosidase (EC 3.2.1.70); endo-1,4-beta-xylanase (EC 3.2.1.8) [Arabidopsis thaliana XYN1, XYN2, XYN3, XYN4, At4g33820, XYN5; Bacillus subtilis subsp. subtilis str. 168 xynA]; fructan beta-fructosidase (EC 3.2.1.80) [Arabidopsis thaliana CWINV3, CWINV6; Bacillus subtilis subsp. subtilis str. 168 sacC]; glucan 1,3-alpha-glucosidase (EC 3.2.1.84) [Arabidopsis thaliana PSL5]; sucrose 6-phosphate hydrolase (EC 3.2.1.B3); phloretin hydrolase (EC 3.7.1.4); levansucrase (EC 2.4.1.10) [Bacillus subtilis subsp. subtilis str. 168 sacB]; 1,4-alpha-glucan 6-alpha-glucosyltransferase (EC 2.4.1.24); alpha-(1->3) branching sucrase (EC 2.4.1.362); amylosucrase (EC 2.4.1.4); inulosucrase (EC 2.4.1.9); sucrose:sucrose fructosyltransferase (EC 2.4.1.99)
   note: natural substrates
   ids: KEGG R00801,R00802,R06087,R06088; MetaCyc 3.2.1.48-RXN; SABIO-RK 1146,1147; BRENDA BS259710,BS322529,BS370071,BS374678
51. Sucrose + FAD <=> 3-Ketosucrose + FADH2
   enzyme: glucoside 3-dehydrogenase (acceptor) (EC 1.1.99.13)
   note: natural substrates
   ids: KEGG R00807
52. ATP + alpha-D-glucose = ADP + D-glucose 6-phosphate
   enzyme: glucokinase (EC 2.7.1.2) [Saccharomyces cerevisiae S288C EMI2, GLK1; Escherichia coli K-12 glk; Bacillus subtilis subsp. subtilis str. 168 glcK]; fructokinase (EC 2.7.1.4) [Escherichia coli K-12 mak; Arabidopsis thaliana At2g31390, At1g06030, At1g06020, At3g59480, At4g10260, At1g66430, At5g51830, At1g50390; Bacillus subtilis subsp. subtilis str. 168 gmuE]; allose kinase (EC 2.7.1.55) [Escherichia coli K-12 alsK]; N-acetylglucosamine kinase (EC 2.7.1.59) [Homo sapiens NAGK; Mus musculus Nagk; Saccharomyces cerevisiae S288C NGK1; Escherichia coli K-12 nagK]; N-acylmannosamine kinase (EC 2.7.1.60) [Homo sapiens GNE, NAGK; Mus musculus Gne, Nagk; Escherichia coli K-12 nanK]; glucose-6-phosphatase (EC 3.1.3.9) [Homo sapiens G6PC1, G6PC2, G6PC3; Mus musculus G6pc1, G6pc2, G6pc3]; hexokinase (EC 2.7.1.1) [Homo sapiens HKDC1, HK1, HK2, HK3, GCK; Mus musculus Hkdc1, Hk1, Hk2, Hk3, Gck; Saccharomyces cerevisiae S288C HXK1, HXK2; Arabidopsis thaliana HXK1, HXK2, HXK3, At3g20040, At1g47840, At4g37840]
   note: natural substrates
   ids: KEGG R00299; MetaCyc GLUCOKIN-RXN; SABIO-RK 6915,793,9175; BRENDA BR47759,BS452237
53. cellobiose + phosphate = alpha-D-glucose 1-phosphate + D-glucose
   enzyme: cellobiose phosphorylase (EC 2.4.1.20); cellodextrin phosphorylase (EC 2.4.1.49)
   note: natural substrates
   ids: KEGG R00952,R06056; MetaCyc CELLOBIOSE-PHOSPHORYLASE-RXN; SABIO-RK 1265; BRENDA BR47499,BS376461,BS420469
54. cellobiose + H2O = 2 beta-D-glucose
   enzyme: phloretin hydrolase (EC 3.7.1.4); glucan 1,3-beta-glucosidase (EC 3.2.1.58) [Saccharomyces cerevisiae S288C BGL2, EXG1, EXG2, SPR1]; endo-1,3(4)-beta-glucanase (EC 3.2.1.6); glycosylceramidase (EC 3.2.1.62) [Homo sapiens LCT]; glucan 1,4-beta-glucosidase (EC 3.2.1.74); Sulfolobus solfataricus beta-glycosidase (EC 3.2.1.B26); Pyrococcus furiosus beta-glycosidase (EC 3.2.1.B28); Sulfolobus shibatae beta-glycosidase (EC 3.2.1.B33); Sulfolobus acidocaldarius beta-glycosidase (EC 3.2.1.B34); Thermococcus kodakaraensis beta-glycosidase (EC 3.2.1.B35); Pyrococcus horikoshii beta-glycosidase (EC 3.2.1.B40); tannase (EC 3.1.1.20); lactase (EC 3.2.1.108) [Homo sapiens LCT]; beta-primeverosidase (EC 3.2.1.149); beta-glucosidase (EC 3.2.1.21) [Homo sapiens GBA3; Escherichia coli K-12 bglX; Arabidopsis thaliana BGLU1, BGLU2, BGLU3, BGLU4, BGLU5, BGLU6, BGLU7, BGLU8, BGLU9, BGLU10, BGLU11, BGLU12]; beta-galactosidase (EC 3.2.1.23) [Homo sapiens GLB1, GLB1L, GLB1L2, GLB1L3; Mus musculus Glb1, Glb1l, Glb1l2, Glb1l3; Escherichia coli K-12 ebgA, lacZ; Arabidopsis thaliana BGAL10, BGAL11, BGAL12, BGAL13, BGAL14, BGAL15, BGAL16, BGAL17, BGAL1, BGAL2, BGAL3, BGAL4; Bacillus subtilis subsp. subtilis str. 168 yesZ, ganA]; beta-mannosidase (EC 3.2.1.25) [Homo sapiens MANBA; Mus musculus Manba]; alpha,alpha-trehalase (EC 3.2.1.28) [Homo sapiens TREH; Mus musculus Treh; Saccharomyces cerevisiae S288C ATH1, NTH1, NTH2; Escherichia coli K-12 treA, treF; Arabidopsis thaliana TRE1]; beta-D-fucosidase (EC 3.2.1.38); glucan endo-1,3-beta-D-glucosidase (EC 3.2.1.39) [Saccharomyces cerevisiae S288C DSE4, ACF2, TOH1, TOS1; Arabidopsis thaliana BG1, BG3, BG4, BG5, At4g16260, At5g42100, At1g32860, At4g29360, At5g56590, At2g27500, At1g11820, At1g66250]; cellulase (EC 3.2.1.4) [Escherichia coli K-12 bcsZ; Arabidopsis thaliana At1g75680, At2g32990, At2g44540, At2g44550, At2g44560, At2g44570, At3g43860, At4g02290, At4g09740, At4g11050, CEL2, At4g23560; Bacillus subtilis subsp. subtilis str. 168 eglS]
   note: retaining anomeric configuration (see R00026); The enzymatic hydrolysis of cellulose involves three types of cellulases (endoglucanases, exoglucanases and β-glucosidases) working in synergy. Endoglucanases (|FRAME: RXN-2043 "EC 3.2.1.4"|) randomly cleave the β-1,4 glycosidic linkages of cellulose; Exoglucanases (such as cellobiohydrolases, |FRAME: 3.2.1.91-RXN EC 3.2.1.91"|) attack cellulose chain ends to produce the constitutive unit of cellulose, cellobiose (a dimer of glucose linked by a β-1,4 glycosidic bond); and β-glucosidases (|FRAME: 3.2.1.21-RXN "EC 3.2.1 21"|) hydrolyse cellobiose into two molecules of glucose.; natural substrates
   ids: KEGG R00026,R00306,R06092,R06104; MetaCyc RXN-10773,RXN-22894; SABIO-RK 618,799; BRENDA BS189636,BS372807
55. sucrose 6-phosphate + H2O = D-glucose 6-phosphate + D-fructose
   enzyme: maltose-6'-phosphate glucosidase (EC 3.2.1.122) [Bacillus subtilis subsp. subtilis str. 168 glvA]; beta-fructofuranosidase (EC 3.2.1.26) [Saccharomyces cerevisiae S288C SUC2; Arabidopsis thaliana CINV1, CINV2, CWINV1, CWINV2, CWINV4, CWINV5, BFRUCT3, BFRUCT4, INVA, INVB, INVC, INVD; Bacillus subtilis subsp. subtilis str. 168 sacA]; sucrose 6-phosphate hydrolase (EC 3.2.1.B3)
   note: natural substrates
   ids: KEGG R03921; SABIO-RK 10703; BRENDA BS361170
56. dextrin + H2O = dextrin + beta-D-glucose
   enzyme: oligo-1,6-glucosidase (EC 3.2.1.10) [Homo sapiens SI; Mus musculus Sis; Saccharomyces cerevisiae S288C IMA2, IMA5, IMA3, IMA1, IMA4; Bacillus subtilis subsp. subtilis str. 168 malL, ycdG, yugT]; glucan 1,4-alpha-glucosidase (EC 3.2.1.3) [Homo sapiens MGAM2; Saccharomyces cerevisiae S288C SGA1]
   note: natural substrates
   ids: KEGG R01791; BRENDA BS381793
57. maltose = alpha,alpha-trehalose
   enzyme: maltose alpha-D-glucosyltransferase (EC 5.4.99.16)
   note: natural substrates
   ids: KEGG R01557,R06218; MetaCyc 5.4.99.16-RXN; BRENDA BR248
58. maltose + phosphate = D-glucose + beta-D-glucose 1-phosphate
   enzyme: maltose phosphorylase (EC 2.4.1.8) [Bacillus subtilis subsp. subtilis str. 168 mdxK]
   note: natural substrates
   ids: KEGG R01555,R06040; MetaCyc MALTOSE-PHOSPHORYLASE-RXN; BRENDA BR44251
59. maltose + maltose = maltotriose + glucose
   enzyme: 4-alpha-glucanotransferase (EC 2.4.1.25) [Homo sapiens AGL; Saccharomyces cerevisiae S288C GDB1; Escherichia coli K-12 malQ; Arabidopsis thaliana DPE1, DPE2]; no enzyme assigned
   note: natural substrates
   ids: KEGG R05196,R06069; MetaCyc RXN0-7347; BRENDA BS322536
60. beta-D-Glucoside + H2O <=> D-Glucose + ROH
   enzyme: beta-glucosidase (EC 3.2.1.21) [Homo sapiens GBA3; Escherichia coli K-12 bglX; Arabidopsis thaliana BGLU1, BGLU2, BGLU3, BGLU4, BGLU5, BGLU6, BGLU7, BGLU8, BGLU9, BGLU10, BGLU11, BGLU12]
   note: natural substrates
   ids: KEGG R03527
61. Cellulose + H2O <=> Cellulose + Cellobiose
   enzyme: cellulose 1,4-beta-cellobiosidase (non-reducing end) (EC 3.2.1.91)
   note: natural substrates
   ids: KEGG R02886
Gene names in square brackets are Swiss-Prot proteins with that EC number.